Decrease, Fatty acid beta-oxidation leads to Decrease, Adenosine triphosphate pool
Key event relationship 3635, AOP-Wiki
Upstream event: Decrease, Fatty acid beta-oxidation
Downstream event: Decrease, Adenosine triphosphate pool

Part of:
- Excessive reactive oxygen species leading to growth inhibition via fatty acid oxidation and cell injury/death (AOP 599)
- Excessive reactive oxygen species leading to growth inhibition via fatty acid oxidation and reduced cell growth (AOP 600)
- Excessive reactive oxygen species leading to growth inhibition via fatty acid oxidation and reduced cell proliferation (AOP 601)